One subsystem of Human-GEM, a genome-scale metabolic model of Homo sapiens: 4012 reactions and 533 genes (part 9 of 22).

reaction | equation | compartment | EC | gene rule | PMID
transport of methionine (extracellular to cytosol) and phenylalanine (cytosol to extracellular) | methionine [extracellular] + Na+ [extracellular] + phenylalanine [cytosol] => methionine [cytosol] + Na+ [cytosol] + phenylalanine [extracellular] | several | - | - | 14770309, 14770310
transport of methionine (cytosol to extracellular) and tyrosine (extracellular to cytosol) | methionine [cytosol] + Na+ [extracellular] + tyrosine [extracellular] => methionine [extracellular] + Na+ [cytosol] + tyrosine [cytosol] | several | - | - | 14770309, 14770310
transport of methionine (extracellular to cytosol) and tyrosine (cytosol to extracellular) | methionine [extracellular] + Na+ [extracellular] + tyrosine [cytosol] => methionine [cytosol] + Na+ [cytosol] + tyrosine [extracellular] | several | - | - | 14770309, 14770310
transport of leucine (extracellular to cytosol) and methionine (cytosol to extracellular) | leucine [extracellular] + methionine [cytosol] + Na+ [extracellular] => leucine [cytosol] + methionine [extracellular] + Na+ [cytosol] | several | - | - | 14770309, 14770310
transport of leucine (cytosol to extracellular) and serine (extracellular to cytosol) | leucine [cytosol] + Na+ [extracellular] + serine [extracellular] => leucine [extracellular] + Na+ [cytosol] + serine [cytosol] | several | - | - | 14770309, 14770310
transport of leucine (extracellular to cytosol) and serine (cytosol to extracellular) | leucine [extracellular] + Na+ [extracellular] + serine [cytosol] => leucine [cytosol] + Na+ [cytosol] + serine [extracellular] | several | - | - | 14770309, 14770310
transport of leucine (cytosol to extracellular) and methionine (extracellular to cytosol) | leucine [cytosol] + methionine [extracellular] + Na+ [extracellular] => leucine [extracellular] + methionine [cytosol] + Na+ [cytosol] | several | - | - | 14770309, 14770310
transport of leucine (extracellular to cytosol) and tryptophan (cytosol to extracellular) | leucine [extracellular] + Na+ [extracellular] + tryptophan [cytosol] => leucine [cytosol] + Na+ [cytosol] + tryptophan [extracellular] | several | - | - | 14770309, 14770310
transport of leucine (cytosol to extracellular) and tryptophan (extracellular to cytosol) | leucine [cytosol] + Na+ [extracellular] + tryptophan [extracellular] => leucine [extracellular] + Na+ [cytosol] + tryptophan [cytosol] | several | - | - | 14770309, 14770310
transport of leucine (extracellular to cytosol) and phenylalanine (cytosol to extracellular) | leucine [extracellular] + Na+ [extracellular] + phenylalanine [cytosol] => leucine [cytosol] + Na+ [cytosol] + phenylalanine [extracellular] | several | - | - | 14770309, 14770310
transport of leucine (cytosol to extracellular) and phenylalanine (extracellular to cytosol) | leucine [cytosol] + Na+ [extracellular] + phenylalanine [extracellular] => leucine [extracellular] + Na+ [cytosol] + phenylalanine [cytosol] | several | - | - | 14770309, 14770310
transport of leucine (extracellular to cytosol) and tyrosine (cytosol to extracellular) | leucine [extracellular] + Na+ [extracellular] + tyrosine [cytosol] => leucine [cytosol] + Na+ [cytosol] + tyrosine [extracellular] | several | - | - | 14770309, 14770310
transport of leucine (cytosol to extracellular) and tyrosine (extracellular to cytosol) | leucine [cytosol] + Na+ [extracellular] + tyrosine [extracellular] => leucine [extracellular] + Na+ [cytosol] + tyrosine [cytosol] | several | - | - | 14770309, 14770310
transport of leucine (extracellular to cytosol) and proline (cytosol to extracellular) | leucine [extracellular] + Na+ [extracellular] + proline [cytosol] => leucine [cytosol] + Na+ [cytosol] + proline [extracellular] | several | - | - | 14770309, 14770310
transport of leucine (cytosol to extracellular) and valine (extracellular to cytosol) | leucine [cytosol] + Na+ [extracellular] + valine [extracellular] => leucine [extracellular] + Na+ [cytosol] + valine [cytosol] | several | - | - | 14770309, 14770310
transport of leucine (extracellular to cytosol) and valine (cytosol to extracellular) | leucine [extracellular] + Na+ [extracellular] + valine [cytosol] => leucine [cytosol] + Na+ [cytosol] + valine [extracellular] | several | - | - | 14770309, 14770310
transport of leucine (cytosol to extracellular) and threonine (extracellular to cytosol) | leucine [cytosol] + Na+ [extracellular] + threonine [extracellular] => leucine [extracellular] + Na+ [cytosol] + threonine [cytosol] | several | - | - | 14770309, 14770310
transport of leucine (extracellular to cytosol) and threonine (cytosol to extracellular) | leucine [extracellular] + Na+ [extracellular] + threonine [cytosol] => leucine [cytosol] + Na+ [cytosol] + threonine [extracellular] | several | - | - | 14770309, 14770310
transport of leucine (cytosol to extracellular) and ornithine (extracellular to cytosol) | leucine [cytosol] + ornithine [extracellular] => leucine [extracellular] + ornithine [cytosol] | several | - | SLC7A9 and SLC3A1 | 14770309, 14770310
transport of homoserine (cytosol to extracellular) and leucine (extracellular to cytosol) | homoserine [cytosol] + leucine [extracellular] + Na+ [extracellular] => homoserine [extracellular] + leucine [cytosol] + Na+ [cytosol] | several | - | - | 14770309, 14770310
transport of leucine (cytosol to mitochondria) | H+ [inner mitochondria] + leucine [cytosol] => H+ [mitochondria] + leucine [mitochondria] | several | - | - | -
Transport of L-Leucine, Mitochondrial | leucine [cytosol] <=> leucine [mitochondria] | several | - | - | 11004451
solute carrier (L-dopa) | L-dopa [extracellular] + leucine [cytosol] => L-dopa [cytosol] + leucine [extracellular] | several | - | SLC7A5 and SLC3A2 | 19035290, 12634921, 12063083, 11546643, 16027961, 11901210
transport of L-dopa (cytosol to extracellular) | L-dopa [cytosol] <=> L-dopa [extracellular] | several | - | SLC16A10 | -
transport of leucine (extracellular to cytosol) and lysine (cytosol to extracellular) | leucine [extracellular] + lysine [cytosol] + Na+ [extracellular] => leucine [cytosol] + lysine [extracellular] + Na+ [cytosol] | several | - | (SLC7A6 and SLC3A2) or (SLC7A7 and SLC3A2) | 14770309, 14770310
Transport of L-Cystine (L-Leucine antiport) by B0, +At Transporter | cystine [extracellular] + leucine [cytosol] => cystine [cytosol] + leucine [extracellular] | several | - | SLC7A9 and SLC3A1 | 10958334, 19184091, 18195088, 11546643
transport of leucine (extracellular to cytosol) and ornithine (cytosol to extracellular) | leucine [extracellular] + Na+ [extracellular] + ornithine [cytosol] => leucine [cytosol] + Na+ [cytosol] + ornithine [extracellular] | several | - | (SLC7A6 and SLC3A2) or (SLC7A7 and SLC3A2) | 14770309, 14770310
Transport of L-Kynurenine | kynurenine [extracellular] + leucine [cytosol] <=> kynurenine [cytosol] + leucine [extracellular] | several | - | SLC7A5 and SLC3A2 | 17896864, 29773791
Transport of L-Kynurenine | kynurenine [extracellular] <=> kynurenine [cytosol] | several | - | - | -
Transport of L-Kynurenine | kynurenine [extracellular] + phenylalanine [cytosol] <=> kynurenine [cytosol] + phenylalanine [extracellular] | several | - | (SLC7A5 and SLC3A2) or (SLC7A8 and SLC3A2) | 17896864, 29773791
transport of phenylalanine (cytosol to extracellular) | phenylalanine [cytosol] <=> phenylalanine [extracellular] | several | - | (SLC7A8 and SLC3A2) or (SLC7A5 and SLC3A2) or SLC16A10 or SLC43A1 or (SLC7A7 and SLC3A2) or SLC43A2 | 12930836, 16288981, 911815, 10049700, 10574970, 11389679, 11557028, 11564694, 12824232, 14574404
transport of phenylalanine (extracellular to cytosol) | Na+ [extracellular] + phenylalanine [extracellular] => Na+ [cytosol] + phenylalanine [cytosol] | several | - | SLC38A2 or SLC38A4 or SLC6A19 | -
transport of phenylalanine (cytosol to extracellular) and serine (extracellular to cytosol) | phenylalanine [cytosol] + serine [extracellular] <=> phenylalanine [extracellular] + serine [cytosol] | several | - | SLC7A5 and SLC3A2 | 14770309, 14770310
transport of phenylalanine (cytosol to extracellular) and tryptophan (extracellular to cytosol) | phenylalanine [cytosol] + tryptophan [extracellular] <=> phenylalanine [extracellular] + tryptophan [cytosol] | several | - | SLC7A5 and SLC3A2 | 14770309, 14770310
transport of phenylalanine (cytosol to extracellular) and tyrosine (extracellular to cytosol) | phenylalanine [cytosol] + tyrosine [extracellular] <=> phenylalanine [extracellular] + tyrosine [cytosol] | several | - | SLC7A5 and SLC3A2 | 14770309, 14770310
transport of phenylalanine (cytosol to extracellular) and proline (extracellular to cytosol) | phenylalanine [cytosol] + proline [extracellular] <=> phenylalanine [extracellular] + proline [cytosol] | several | - | SLC7A5 and SLC3A2 | 14770309, 14770310
transport of phenylalanine (cytosol to extracellular) and valine (extracellular to cytosol) | phenylalanine [cytosol] + valine [extracellular] <=> phenylalanine [extracellular] + valine [cytosol] | several | - | SLC7A5 and SLC3A2 | 14770309, 14770310
transport of phenylalanine (cytosol to extracellular) and threonine (extracellular to cytosol) | phenylalanine [cytosol] + threonine [extracellular] <=> phenylalanine [extracellular] + threonine [cytosol] | several | - | SLC7A5 and SLC3A2 | 14770309, 14770310
transport of phenylalanine (extracellular to cytosol) and serine (cytosol to extracellular) | Na+ [extracellular] + phenylalanine [extracellular] + serine [cytosol] => Na+ [cytosol] + phenylalanine [cytosol] + serine [extracellular] | several | - | - | 14770309, 14770310
transport of phenylalanine (cytosol to extracellular) and serine (extracellular to cytosol) | Na+ [extracellular] + phenylalanine [cytosol] + serine [extracellular] => Na+ [cytosol] + phenylalanine [extracellular] + serine [cytosol] | several | - | - | 14770309, 14770310
transport of phenylalanine (extracellular to cytosol) and tryptophan (cytosol to extracellular) | Na+ [extracellular] + phenylalanine [extracellular] + tryptophan [cytosol] => Na+ [cytosol] + phenylalanine [cytosol] + tryptophan [extracellular] | several | - | - | 14770309, 14770310
transport of phenylalanine (cytosol to extracellular) and tryptophan (extracellular to cytosol) | Na+ [extracellular] + phenylalanine [cytosol] + tryptophan [extracellular] => Na+ [cytosol] + phenylalanine [extracellular] + tryptophan [cytosol] | several | - | - | 14770309, 14770310
transport of phenylalanine (extracellular to cytosol) and tyrosine (cytosol to extracellular) | Na+ [extracellular] + phenylalanine [extracellular] + tyrosine [cytosol] => Na+ [cytosol] + phenylalanine [cytosol] + tyrosine [extracellular] | several | - | - | 14770309, 14770310
transport of phenylalanine (cytosol to extracellular) and tyrosine (extracellular to cytosol) | Na+ [extracellular] + phenylalanine [cytosol] + tyrosine [extracellular] => Na+ [cytosol] + phenylalanine [extracellular] + tyrosine [cytosol] | several | - | - | 14770309, 14770310
transport of phenylalanine (extracellular to cytosol) and proline (cytosol to extracellular) | Na+ [extracellular] + phenylalanine [extracellular] + proline [cytosol] => Na+ [cytosol] + phenylalanine [cytosol] + proline [extracellular] | several | - | - | 14770309, 14770310
transport of phenylalanine (cytosol to extracellular) and threonine (extracellular to cytosol) | Na+ [extracellular] + phenylalanine [cytosol] + threonine [extracellular] => Na+ [cytosol] + phenylalanine [extracellular] + threonine [cytosol] | several | - | - | 14770309, 14770310
transport of phenylalanine (extracellular to cytosol) and valine (cytosol to extracellular) | Na+ [extracellular] + phenylalanine [extracellular] + valine [cytosol] => Na+ [cytosol] + phenylalanine [cytosol] + valine [extracellular] | several | - | - | 14770309, 14770310
transport of ornithine (extracellular to cytosol) and phenylalanine (cytosol to extracellular) | ornithine [extracellular] + phenylalanine [cytosol] => ornithine [cytosol] + phenylalanine [extracellular] | several | - | SLC7A9 and SLC3A1 | 14770309, 14770310
transport of ornithine (cytosol to extracellular) and tryptophan (extracellular to cytosol) | Na+ [extracellular] + ornithine [cytosol] + tryptophan [extracellular] => Na+ [cytosol] + ornithine [extracellular] + tryptophan [cytosol] | several | - | (SLC7A6 and SLC3A2) or (SLC7A7 and SLC3A2) | 14770309, 14770310
transport of ornithine (extracellular to cytosol) and tryptophan (cytosol to extracellular) | ornithine [extracellular] + tryptophan [cytosol] => ornithine [cytosol] + tryptophan [extracellular] | several | - | SLC7A9 and SLC3A1 | 14770309, 14770310
transport of ornithine (cytosol to extracellular) and phenylalanine (extracellular to cytosol) | Na+ [extracellular] + ornithine [cytosol] + phenylalanine [extracellular] => Na+ [cytosol] + ornithine [extracellular] + phenylalanine [cytosol] | several | - | (SLC7A6 and SLC3A2) or (SLC7A7 and SLC3A2) | 14770309, 14770310
transport of ornithine (extracellular to cytosol) and tyrosine (cytosol to extracellular) | ornithine [extracellular] + tyrosine [cytosol] => ornithine [cytosol] + tyrosine [extracellular] | several | - | SLC7A9 and SLC3A1 | 14770309, 14770310
transport of ornithine (cytosol to extracellular) and tyrosine (extracellular to cytosol) | Na+ [extracellular] + ornithine [cytosol] + tyrosine [extracellular] => Na+ [cytosol] + ornithine [extracellular] + tyrosine [cytosol] | several | - | (SLC7A6 and SLC3A2) or (SLC7A7 and SLC3A2) | 14770309, 14770310
transport of ornithine (extracellular to cytosol) and proline (cytosol to extracellular) | ornithine [extracellular] + proline [cytosol] => ornithine [cytosol] + proline [extracellular] | several | - | SLC7A9 and SLC3A1 | 14770309, 14770310
transport of ornithine (cytosol to extracellular) and proline (extracellular to cytosol) | Na+ [extracellular] + ornithine [cytosol] + proline [extracellular] => Na+ [cytosol] + ornithine [extracellular] + proline [cytosol] | several | - | (SLC7A6 and SLC3A2) or (SLC7A7 and SLC3A2) | 14770309, 14770310
transport of asparagine (cytosol to extracellular) and ornithine (extracellular to cytosol) | asparagine [cytosol] + ornithine [extracellular] => asparagine [extracellular] + ornithine [cytosol] | several | - | SLC7A9 and SLC3A1 | 14770309, 14770310
transport of ornithine (cytosol to extracellular) and valine (extracellular to cytosol) | Na+ [extracellular] + ornithine [cytosol] + valine [extracellular] => Na+ [cytosol] + ornithine [extracellular] + valine [cytosol] | several | - | (SLC7A6 and SLC3A2) or (SLC7A7 and SLC3A2) | 14770309, 14770310
transport of ornithine (extracellular to cytosol) and valine (cytosol to extracellular) | ornithine [extracellular] + valine [cytosol] => ornithine [cytosol] + valine [extracellular] | several | - | SLC7A9 and SLC3A1 | 14770309, 14770310
transport of ornithine (cytosol to extracellular) and threonine (extracellular to cytosol) | Na+ [extracellular] + ornithine [cytosol] + threonine [extracellular] => Na+ [cytosol] + ornithine [extracellular] + threonine [cytosol] | several | - | (SLC7A6 and SLC3A2) or (SLC7A7 and SLC3A2) | 14770309, 14770310
transport of ornithine (extracellular to cytosol) and threonine (cytosol to extracellular) | ornithine [extracellular] + threonine [cytosol] => ornithine [cytosol] + threonine [extracellular] | several | - | SLC7A9 and SLC3A1 | 14770309, 14770310
transport of lysine (mitochondria to cytosol) and ornithine (cytosol to mitochondria) | H+ [inner mitochondria] + lysine [mitochondria] + ornithine [cytosol] => H+ [mitochondria] + lysine [cytosol] + ornithine [mitochondria] | several | - | SLC25A15 or SLC25A2 | 14598172
transport of lysine (cytosol to extracellular) and proline (extracellular to cytosol) | lysine [cytosol] + Na+ [extracellular] + proline [extracellular] => lysine [extracellular] + Na+ [cytosol] + proline [cytosol] | several | - | (SLC7A6 and SLC3A2) or (SLC7A7 and SLC3A2) | 14770309, 14770310
transport of lysine (extracellular to cytosol) and proline (cytosol to extracellular) | lysine [extracellular] + proline [cytosol] => lysine [cytosol] + proline [extracellular] | several | - | SLC7A9 and SLC3A1 | 14770309, 14770310
transport of lysine (cytosol to extracellular) and valine (extracellular to cytosol) | lysine [cytosol] + Na+ [extracellular] + valine [extracellular] => lysine [extracellular] + Na+ [cytosol] + valine [cytosol] | several | - | (SLC7A6 and SLC3A2) or (SLC7A7 and SLC3A2) | 14770309, 14770310
transport of lysine (extracellular to cytosol) and valine (cytosol to extracellular) | lysine [extracellular] + valine [cytosol] => lysine [cytosol] + valine [extracellular] | several | - | SLC7A9 and SLC3A1 | 14770309, 14770310
transport of lysine (cytosol to extracellular) and threonine (extracellular to cytosol) | lysine [cytosol] + Na+ [extracellular] + threonine [extracellular] => lysine [extracellular] + Na+ [cytosol] + threonine [cytosol] | several | - | (SLC7A6 and SLC3A2) or (SLC7A7 and SLC3A2) | 14770309, 14770310
transport of lysine (extracellular to cytosol) and threonine (cytosol to extracellular) | lysine [extracellular] + threonine [cytosol] => lysine [cytosol] + threonine [extracellular] | several | - | SLC7A9 and SLC3A1 | 14770309, 14770310
transport of lysine (cytosol to mitochondria) and ornithine (mitochondria to cytosol) | H+ [inner mitochondria] + lysine [cytosol] + ornithine [mitochondria] => H+ [mitochondria] + lysine [mitochondria] + ornithine [cytosol] | several | - | SLC25A15 or SLC25A2 | 14598172
transport of lysine (mitochondria to cytosol) | H+ [cytosol] + lysine [mitochondria] => H+ [mitochondria] + lysine [cytosol] | several | - | SLC25A15 or SLC25A2 | 14598172, 8132483
transport of lysine (cytosol to peroxisome) | lysine [cytosol] => lysine [peroxisome] | several | - | PXMP2 | 19352492
transport of lysine (cytosol to nucleus) | lysine [cytosol] <=> lysine [nucleus] | several | - | - | -
transport of threonine (extracellular to cytosol) | threonine [extracellular] => threonine [cytosol] | several | - | (SLC7A8 and SLC3A2) or (SLC7A5 and SLC3A2) or SLC36A1 or (SLC7A10 and SLC3A2) or SLC43A1 or (SLC7A7 and SLC3A2) or SLC7A3 | 12930836, 16288981, 911815, 10049700, 10574970, 11389679, 11557028, 11564694, 12824232, 14574404
transport of serine (cytosol to extracellular) and threonine (extracellular to cytosol) | serine [cytosol] + threonine [extracellular] <=> serine [extracellular] + threonine [cytosol] | several | - | SLC7A5 and SLC3A2 | 14770309, 14770310
transport of serine (extracellular to cytosol) | serine [extracellular] => serine [cytosol] | several | - | (SLC7A8 and SLC3A2) or (SLC7A5 and SLC3A2) or SLC36A1 or (SLC7A10 and SLC3A2) or SLC43A1 or (SLC7A7 and SLC3A2) | 12930836, 16288981, 911815, 10049700, 10574970, 11389679, 11557028, 11564694, 12824232, 14574404
transport of serine (cytosol to extracellular) and tryptophan (extracellular to cytosol) | serine [cytosol] + tryptophan [extracellular] <=> serine [extracellular] + tryptophan [cytosol] | several | - | SLC7A5 and SLC3A2 | 14770309, 14770310
transport of serine (cytosol to extracellular) and tyrosine (extracellular to cytosol) | serine [cytosol] + tyrosine [extracellular] <=> serine [extracellular] + tyrosine [cytosol] | several | - | SLC7A5 and SLC3A2 | 14770309, 14770310
transport of proline (cytosol to extracellular) and serine (extracellular to cytosol) | proline [cytosol] + serine [extracellular] <=> proline [extracellular] + serine [cytosol] | several | - | SLC7A5 and SLC3A2 | 14770309, 14770310
transport of proline (extracellular to cytosol) | Na+ [extracellular] + proline [extracellular] => Na+ [cytosol] + proline [cytosol] | several | - | SLC6A7 or SLC6A15 or SLC38A1 or SLC38A2 or SLC38A4 or SLC6A20 | 12845534, 10823827, 11452978, 15632147
transport of proline (cytosol to extracellular) | proline [cytosol] => proline [extracellular] | several | - | (SLC7A8 and SLC3A2) or SLC36A1 or SLC43A1 or (SLC7A7 and SLC3A2) | 12930836, 16288981, 911815, 10049700, 10574970, 11389679, 11557028, 11564694, 12824232, 14574404
transport of proline (cytosol to extracellular) and tryptophan (extracellular to cytosol) | proline [cytosol] + tryptophan [extracellular] <=> proline [extracellular] + tryptophan [cytosol] | several | - | (SLC7A5 and SLC3A2) or ABCA1 | 14770309, 14770310
transport of proline (cytosol to extracellular) and tyrosine (extracellular to cytosol) | proline [cytosol] + tyrosine [extracellular] <=> proline [extracellular] + tyrosine [cytosol] | several | - | SLC7A5 and SLC3A2 | 14770309, 14770310
transport of proline (cytosol to extracellular) and valine (extracellular to cytosol) | proline [cytosol] + valine [extracellular] <=> proline [extracellular] + valine [cytosol] | several | - | SLC7A5 and SLC3A2 | 14770309, 14770310
transport of proline (cytosol to extracellular) and threonine (extracellular to cytosol) | proline [cytosol] + threonine [extracellular] <=> proline [extracellular] + threonine [cytosol] | several | - | - | 14770309, 14770310
transport of proline (extracellular to cytosol) and serine (cytosol to extracellular) | Na+ [extracellular] + proline [extracellular] + serine [cytosol] => Na+ [cytosol] + proline [cytosol] + serine [extracellular] | several | - | - | 14770309, 14770310
transport of proline (cytosol to extracellular) and serine (extracellular to cytosol) | Na+ [extracellular] + proline [cytosol] + serine [extracellular] => Na+ [cytosol] + proline [extracellular] + serine [cytosol] | several | - | - | 14770309, 14770310
transport of proline (extracellular to cytosol) and tryptophan (cytosol to extracellular) | Na+ [extracellular] + proline [extracellular] + tryptophan [cytosol] => Na+ [cytosol] + proline [cytosol] + tryptophan [extracellular] | several | - | - | 14770309, 14770310
transport of methionine (extracellular to cytosol) and proline (cytosol to extracellular) | methionine [extracellular] + Na+ [extracellular] + proline [cytosol] => methionine [cytosol] + Na+ [cytosol] + proline [extracellular] | several | - | - | 14770309, 14770310
transport of methionine (cytosol to mitochondria) | methionine [cytosol] => methionine [mitochondria] | several | - | - | 911815, 12930836, 16288981
transport of proline (extracellular to cytosol) and valine (cytosol to extracellular) | Na+ [extracellular] + proline [extracellular] + valine [cytosol] => Na+ [cytosol] + proline [cytosol] + valine [extracellular] | several | - | - | 14770309, 14770310
transport of proline (cytosol to extracellular) and tryptophan (extracellular to cytosol) | Na+ [extracellular] + proline [cytosol] + tryptophan [extracellular] => Na+ [cytosol] + proline [extracellular] + tryptophan [cytosol] | several | - | - | 14770309, 14770310
transport of proline (extracellular to cytosol) and threonine (cytosol to extracellular) | Na+ [extracellular] + proline [extracellular] + threonine [cytosol] => Na+ [cytosol] + proline [cytosol] + threonine [extracellular] | several | - | - | 14770309, 14770310
transport of proline (cytosol to extracellular) and tyrosine (extracellular to cytosol) | Na+ [extracellular] + proline [cytosol] + tyrosine [extracellular] => Na+ [cytosol] + proline [extracellular] + tyrosine [cytosol] | several | - | - | 14770309, 14770310
transport of homoserine (cytosol to extracellular) and proline (extracellular to cytosol) | homoserine [cytosol] + Na+ [extracellular] + proline [extracellular] => homoserine [extracellular] + Na+ [cytosol] + proline [cytosol] | several | - | - | 14770309, 14770310
transport of proline (cytosol to extracellular) and valine (extracellular to cytosol) | Na+ [extracellular] + proline [cytosol] + valine [extracellular] => Na+ [cytosol] + proline [extracellular] + valine [cytosol] | several | - | - | 14770309, 14770310
transport of proline (extracellular to cytosol) | H+ [extracellular] + proline [extracellular] => H+ [cytosol] + proline [cytosol] | several | - | SLC36A1 or SLC36A4 or SLC36A3 or SLC36A2 | 12748860
transport of proline (cytosol to extracellular) and threonine (extracellular to cytosol) | Na+ [extracellular] + proline [cytosol] + threonine [extracellular] => Na+ [cytosol] + proline [extracellular] + threonine [cytosol] | several | - | - | 14770309, 14770310
transport of proline (extracellular to cytosol) | 2 Na+ [extracellular] + proline [extracellular] => 2 Na+ [cytosol] + proline [cytosol] | several | - | SLC6A7 | -
transport of glutamate (mitochondria to cytosol) and proline (cytosol to mitochondria) | glutamate [mitochondria] + proline [cytosol] => glutamate [cytosol] + proline [mitochondria] | several | - | - | 11004451, 8898903
transport of cystine (extracellular to cytosol) and glutamate (cytosol to extracellular) | cystine [extracellular] + glutamate [cytosol] => cystine [cytosol] + glutamate [extracellular] | several | - | SLC7A11 and SLC3A2 | 14770309, 14770310
transport of glutamate (extracellular to cytosol) | glutamate [extracellular] + H+ [extracellular] + K+ [cytosol] + 3 Na+ [extracellular] => glutamate [cytosol] + H+ [cytosol] + K+ [extracellular] + 3 Na+ [cytosol] | several | - | SLC1A3 or SLC1A6 or SLC1A1 or SLC1A2 or SLC1A7 | 14530974
transport of glutamate (cytosol to extracellular) | ATP [cytosol] + glutamate [cytosol] + H2O [cytosol] => ADP [cytosol] + glutamate [extracellular] + H+ [cytosol] + Pi [cytosol] | several | - | SLC17A6 or SLC17A7 or SLC17A8 | -
transport of glutamate (extracellular to cytosol) | glutamate [extracellular] + Na+ [extracellular] => glutamate [cytosol] + Na+ [cytosol] | several | - | SLC1A3 or SLC1A6 or SLC1A1 or SLC1A2 or SLC1A7 | 10823827
transport of aspartate (mitochondria to cytosol) and glutamate (cytosol to mitochondria) | aspartate [mitochondria] + glutamate [cytosol] + H+ [inner mitochondria] => aspartate [cytosol] + glutamate [mitochondria] + H+ [mitochondria] | several | - | SLC25A13 or SLC25A12 | 14598172, 18406340
transport of aspartate (cytosol to extracellular) | aspartate [cytosol] => aspartate [extracellular] | several | - | - | -
transport of aspartate (extracellular to cytosol) | aspartate [extracellular] + Na+ [extracellular] => aspartate [cytosol] + Na+ [cytosol] | several | - | SLC1A3 or SLC1A6 or SLC1A1 or SLC1A2 | 10823827
transport of 3-sulfinoalanine (cytosol to mitochondria) and aspartate (mitochondria to cytosol) | 3-sulfinoalanine [cytosol] + aspartate [mitochondria] <=> 3-sulfinoalanine [mitochondria] + aspartate [cytosol] | several | - | SLC25A13 or SLC25A12 | -
transport of 3-sulfinoalanine (mitochondria to cytosol) and glutamate (cytosol to mitochondria) | 3-sulfinoalanine [mitochondria] + glutamate [cytosol] + H+ [inner mitochondria] => 3-sulfinoalanine [cytosol] + glutamate [mitochondria] + H+ [mitochondria] | several | - | SLC25A13 or SLC25A12 | -
transport of aspartate (extracellular to cytosol) | aspartate [extracellular] + H+ [extracellular] + K+ [cytosol] + 3 Na+ [extracellular] => aspartate [cytosol] + H+ [cytosol] + K+ [extracellular] + 3 Na+ [cytosol] | several | - | SLC1A3 or SLC1A6 or SLC1A1 or SLC1A2 or SLC1A7 | 14530974
Aspartate Intake by System Asct-1 Transporter | aspartate [extracellular] + Na+ [extracellular] + proline [cytosol] => aspartate [cytosol] + Na+ [cytosol] + proline [extracellular] | several | - | - | 14502423, 11824937
transport of chloride and proline (extracellular to cytosol) | chloride [extracellular] + Na+ [extracellular] + proline [extracellular] => chloride [cytosol] + Na+ [cytosol] + proline [cytosol] | several | - | SLC6A7 | -
transport of proline (cytosol to mitochondria) | H+ [inner mitochondria] + proline [cytosol] => H+ [mitochondria] + proline [mitochondria] | several | - | - | 11004451
transport of proline (mitochondria to cytosol) | H+ [inner mitochondria] + proline [mitochondria] => H+ [mitochondria] + proline [cytosol] | several | - | - | -
Transport of L-Proline via Proton Symport, Reversible, Lysosomal | H+ [lysosome] + proline [lysosome] <=> H+ [cytosol] + proline [cytosol] | several | - | SLC36A1 | 11390972, 11959859
Transport of L-Proline, Mitochondrial | proline [cytosol] => proline [mitochondria] | several | - | - | -
Glutamate Intake by System Asct-1 Transporter | glutamate [extracellular] + Na+ [extracellular] + proline [cytosol] => glutamate [cytosol] + Na+ [cytosol] + proline [extracellular] | several | - | - | 14502423, 11824937
transport of glutamate (cytosol to mitochondria) | glutamate [cytosol] + H+ [cytosol] => glutamate [mitochondria] + H+ [mitochondria] | several | - | SLC25A22 or SLC25A18 | 14598172, 8132483
transport of glutamate (cytosol to endoplasmic reticulum) | glutamate [cytosol] <=> glutamate [endoplasmic reticulum] | several | - | - | -
Orotate-Glutamate Antiport | glutamate [cytosol] + orotate [extracellular] <=> glutamate [extracellular] + orotate [cytosol] | several | - | SLC22A7 | -
Glutamate Transport by B0At3 | chloride [extracellular] + glutamate [extracellular] + Na+ [extracellular] => chloride [cytosol] + glutamate [cytosol] + Na+ [cytosol] | several | - | CLTRN and SLC6A18 | -
transport of kynurenine and glutamate (cytosol to extracellular) | glutamate [cytosol] + kynurenine [extracellular] => glutamate [extracellular] + kynurenine [cytosol] | several | - | SLC7A11 and SLC3A2 | 35245456
transport of orotate (cytosol to extracellular) | orotate [cytosol] <=> orotate [extracellular] | several | - | - | 7419607
Orotate Transporter | H+ [extracellular] + orotate [extracellular] => H+ [cytosol] + orotate [cytosol] | several | - | - | 21749716
Transport of L-Proline by the Apical Imino Amino Acid Transporters | chloride [extracellular] + 2 Na+ [extracellular] + proline [extracellular] => chloride [cytosol] + 2 Na+ [cytosol] + proline [cytosol] | several | - | CLTRN and SLC6A20 | 19657969, 15632147, 18195088, 18400692
transport of threonine (cytosol to extracellular) and tryptophan (extracellular to cytosol) | threonine [cytosol] + tryptophan [extracellular] <=> threonine [extracellular] + tryptophan [cytosol] | several | - | SLC7A5 and SLC3A2 | 14770309, 14770310
transport of threonine (extracellular to cytosol) | Na+ [extracellular] + threonine [extracellular] => Na+ [cytosol] + threonine [cytosol] | several | - | SLC6A15 or SLC38A1 or SLC38A2 or SLC38A4 | 12845534, 10823827, 11452978, 15632147
transport of threonine (cytosol to extracellular) and tyrosine (extracellular to cytosol) | threonine [cytosol] + tyrosine [extracellular] <=> threonine [extracellular] + tyrosine [cytosol] | several | - | SLC7A5 and SLC3A2 | 14770309, 14770310
transport of threonine (cytosol to extracellular) and valine (extracellular to cytosol) | threonine [cytosol] + valine [extracellular] <=> threonine [extracellular] + valine [cytosol] | several | - | SLC7A5 and SLC3A2 | 14770309, 14770310
transport of serine (cytosol to extracellular) and threonine (extracellular to cytosol) | Na+ [extracellular] + serine [cytosol] + threonine [extracellular] => Na+ [cytosol] + serine [extracellular] + threonine [cytosol] | several | - | SLC1A5 or SLC1A4 | 14770309, 14770310
transport of serine (cytosol to extracellular) and valine (extracellular to cytosol) | serine [cytosol] + valine [extracellular] <=> serine [extracellular] + valine [cytosol] | several | - | SLC7A5 and SLC3A2 | 14770309, 14770310
transport of serine (extracellular to cytosol) and tryptophan (cytosol to extracellular) | Na+ [extracellular] + serine [extracellular] + tryptophan [cytosol] => Na+ [cytosol] + serine [cytosol] + tryptophan [extracellular] | several | - | - | 14770309, 14770310
transport of serine (cytosol to extracellular) and tryptophan (extracellular to cytosol) | Na+ [extracellular] + serine [cytosol] + tryptophan [extracellular] => Na+ [cytosol] + serine [extracellular] + tryptophan [cytosol] | several | - | - | 14770309, 14770310
transport of serine (extracellular to cytosol) and tyrosine (cytosol to extracellular) | Na+ [extracellular] + serine [extracellular] + tyrosine [cytosol] => Na+ [cytosol] + serine [cytosol] + tyrosine [extracellular] | several | - | - | 14770309, 14770310
transport of serine (cytosol to extracellular) and tyrosine (extracellular to cytosol) | Na+ [extracellular] + serine [cytosol] + tyrosine [extracellular] => Na+ [cytosol] + serine [extracellular] + tyrosine [cytosol] | several | - | - | 14770309, 14770310
transport of serine (extracellular to cytosol) and valine (cytosol to extracellular) | Na+ [extracellular] + serine [extracellular] + valine [cytosol] => Na+ [cytosol] + serine [cytosol] + valine [extracellular] | several | - | - | 14770309, 14770310
transport of cystine (extracellular to cytosol) and serine (cytosol to extracellular) | cystine [extracellular] + serine [cytosol] => cystine [cytosol] + serine [extracellular] | several | - | SLC7A9 and SLC3A1 | -
transport of serine (extracellular to cytosol) and threonine (cytosol to extracellular) | Na+ [extracellular] + serine [extracellular] + threonine [cytosol] => Na+ [cytosol] + serine [cytosol] + threonine [extracellular] | several | - | SLC1A5 or SLC1A4 | 14770309, 14770310
transport of serine (cytosol to mitochondria) | serine [cytosol] => serine [mitochondria] | several | - | SFXN1 or SFXN3 | 30442778
transport of serine (cytosol to peroxisome) | serine [cytosol] <=> serine [peroxisome] | several | - | PXMP2 | 19352492
transport of threonine (extracellular to cytosol) and tryptophan (cytosol to extracellular) | Na+ [extracellular] + threonine [extracellular] + tryptophan [cytosol] => Na+ [cytosol] + threonine [cytosol] + tryptophan [extracellular] | several | - | - | 14770309, 14770310
transport of methionine (extracellular to cytosol) and threonine (cytosol to extracellular) | methionine [extracellular] + Na+ [extracellular] + threonine [cytosol] => methionine [cytosol] + Na+ [cytosol] + threonine [extracellular] | several | - | - | 14770309, 14770310
transport of homoserine (cytosol to extracellular) and threonine (extracellular to cytosol) | homoserine [cytosol] + Na+ [extracellular] + threonine [extracellular] => homoserine [extracellular] + Na+ [cytosol] + threonine [cytosol] | several | - | - | 14770309, 14770310
transport of threonine (cytosol to extracellular) and tryptophan (extracellular to cytosol) | Na+ [extracellular] + threonine [cytosol] + tryptophan [extracellular] => Na+ [cytosol] + threonine [extracellular] + tryptophan [cytosol] | several | - | - | 14770309, 14770310
Transport of L-Threonine by Atb0 Transporter | chloride [extracellular] + 2 Na+ [extracellular] + threonine [extracellular] => chloride [cytosol] + 2 Na+ [cytosol] + threonine [cytosol] | several | - | SLC6A14 | 18195088
transport of phenylalanine (extracellular to cytosol) and threonine (cytosol to extracellular) | Na+ [extracellular] + phenylalanine [extracellular] + threonine [cytosol] => Na+ [cytosol] + phenylalanine [cytosol] + threonine [extracellular] | several | - | - | 14770309, 14770310
transport of phenylalanine (cytosol to mitochondria) | H+ [inner mitochondria] + phenylalanine [cytosol] => H+ [mitochondria] + phenylalanine [mitochondria] | several | - | - | -
transport of phenylalanine (mitochondria to cytosol) | H+ [inner mitochondria] + phenylalanine [mitochondria] => H+ [mitochondria] + phenylalanine [cytosol] | several | - | - | -
Transport of Methyl-Histidine by System L Transport (Lat2) | phenylalanine [cytosol] + 3-Methylhistidine [extracellular] <=> phenylalanine [extracellular] + 3-Methylhistidine [cytosol] | several | - | - | 2506342
Transport of L-Phenylalanine by Atb0 Transporter | chloride [extracellular] + 2 Na+ [extracellular] + phenylalanine [extracellular] => chloride [cytosol] + 2 Na+ [cytosol] + phenylalanine [cytosol] | several | - | SLC6A14 | 18195088
Transport of Phenylalanine by Y+Lat1 Or Y+Lat2 with Symport of H | arginine [cytosol] + H+ [extracellular] + phenylalanine [extracellular] => arginine [extracellular] + H+ [cytosol] + phenylalanine [cytosol] | several | - | (SLC7A6 and SLC3A2) or (SLC7A7 and SLC3A2) | 11546643, 18195088
Phenylalanine Transport by B0At3 | chloride [extracellular] + Na+ [extracellular] + phenylalanine [extracellular] => chloride [cytosol] + Na+ [cytosol] + phenylalanine [cytosol] | several | - | CLTRN and SLC6A18 | -
Transport of Methyl-Histidine by System N Transport | Na+ [cytosol] + 3-Methylhistidine [cytosol] <=> Na+ [extracellular] + 3-Methylhistidine [extracellular] | several | - | - | 2506342
Transport of Methyl-Histidine by System L Transport (Lat1) | leucine [cytosol] + 3-Methylhistidine [extracellular] <=> leucine [extracellular] + 3-Methylhistidine [cytosol] | several | - | - | 2506342
transport of chloride and leucine (extracellular to cytosol) | chloride [extracellular] + leucine [extracellular] + 2 Na+ [extracellular] => chloride [cytosol] + leucine [cytosol] + 2 Na+ [cytosol] | several | - | SLC6A14 | -
Transport of 3-O-Methyldopa | 3-O-methyldopa [extracellular] + leucine [cytosol] <=> 3-O-methyldopa [cytosol] + leucine [extracellular] | several | - | - | 2095572
Transport of 3-Methoxy-Tyrosine into Mitochondrial | 3-O-methyldopa [cytosol] => 3-O-methyldopa [mitochondria] | several | - | - | -
Leucine Transport by B0At3 | chloride [extracellular] + leucine [extracellular] + Na+ [extracellular] => chloride [cytosol] + leucine [cytosol] + Na+ [cytosol] | several | - | CLTRN and SLC6A18 | -
transport of threonine (cytosol to extracellular) and tyrosine (extracellular to cytosol) | Na+ [extracellular] + threonine [cytosol] + tyrosine [extracellular] => Na+ [cytosol] + threonine [extracellular] + tyrosine [cytosol] | several | - | - | 14770309, 14770310
transport of tyrosine (cytosol to extracellular) | tyrosine [cytosol] <=> tyrosine [extracellular] | several | - | (SLC7A8 and SLC3A2) or (SLC7A5 and SLC3A2) or SLC16A10 or SLC36A1 or SLC43A1 or (SLC7A7 and SLC3A2) | 12930836, 16288981, 911815, 10049700, 10574970, 11389679, 11557028, 11564694, 12824232, 14574404

Subsystem: Transport reactions